YIG1 (SGD:S000006122)
GO-CAM causal activity model. Organism: Saccharomyces cerevisiae S288C.

Annotated activities:
- YIG1 acts in glycerol biosynthetic process [mutant phenotype: PMID 16358322]
- YIG1 has no recorded molecular function [no data found: GO_REF:0000015]
Other statements:
- YIG1 (located in cytosol) [direct assay: PMID 16358322]
- YIG1 (located in nucleus) [direct assay: PMID 16358322]